Nicotinate and nicotinamide metabolism in Xanthomonas oryzae
Subsystem of Konduru2020 - Genome-scale metabolic reconstruction and in silico analysis of rice leaf blight pathogen, Xanthomonas oryzae (BioModels MODEL1912100001), a genome-scale metabolic model of Xanthomonas oryzae. It holds 15 reactions and 9 genes.

reaction | equation | compartment | EC | gene rule | PMID
NADN: NAD nucleosidase | H2O + NAD+ <-> ADPribose + H+ + Nicotinamide | cytosol or cell or cytosol | 3.2.2.5 | - | -
NADDP: NAD diphosphatase | H2O + NAD+ -> AMP + 2 H+ + NMN | cytosol or cell or cytosol | 3.6.1.22 | XOO0527 | -
NMNAT: Nicotinamide-nucleotide adenylyltransferase | ATP + H+ + NMN -> NAD+ + Diphosphate | cytosol or cell or cytosol | 2.7.7.1 | XOO3948 | -
NMNDA: Nicotinamide-nucleotide amidase | H2O + NMN -> Ammonium + Nicotinate D-ribonucleotide | cytosol or cell or cytosol | 3.5.1.42 | XOO2944 | -
NNAT | ATP + H+ + Nicotinate D-ribonucleotide -> Deamino-NAD+ + Diphosphate | cytosol or cell or cytosol | 2.7.7.18 | - | -
NADS1: NAD synthase (nh3) | ATP + Deamino-NAD+ + Ammonia -> AMP + NAD+ + Diphosphate | cytosol or cell or cytosol | 6.3.1.5 | XOO1595 | -
NADS2: Nicotinate-mononucleotide adenylyltransferase | ATP + Deamino-NAD+ + L-Glutamine + H2O -> AMP + L-Glutamate + H+ + NAD+ + Diphosphate | cytosol or cell or cytosol | 6.3.5.1 | XOO1595 | -
DNADDP: Deamino-NAD+ nucleotidohydrolase | Deamino-NAD+ + H2O -> AMP + 2 H+ + Nicotinate D-ribonucleotide | cytosol or cell or cytosol | 3.6.1.9 | XOO0527 | -
NADK: NAD kinase | ATP + NAD+ -> ADP + H+ + NADP+ | cytosol or cell or cytosol | 2.7.1.23 | - | -
NPHNOR2 | H+ [extra-organism] + NADH [cytosol or cell or cytosol] + NADP+ [cytosol or cell or cytosol] -> H+ [cytosol or cell or cytosol] + NAD+ [cytosol or cell or cytosol] + NADPH [cytosol or cell or cytosol] | several | 1.6.1.2 | XOO3629 and (XOO3630 or XOO3633) | -
NPHNOR1 | NAD+ + NADPH -> NADH + NADP+ | cytosol or cell or cytosol | 1.6.1.1 | XOO3629 and (XOO3630 or XOO3633) | -
NAMNPP: Nicotinic acid mononucleotide pyrophosphorylase | ATP + H2O + Nicotinate + 5-Phospho-alpha-D-ribose 1-diphosphate -> ADP + Nicotinate D-ribonucleotide + Phosphate + Diphosphate | cytosol or cell or cytosol | 2.4.2.11 | XOO3947 | -
RNMK: Ribosylnicotinamide kinase | ATP + N-Ribosylnicotinamide -> ADP + NMN | cytosol or cell or cytosol | 2.7.1.22 | - | -
GPISALT | Dihydroxyacetone phosphate + Iminoaspartate -> 2 H2O + Phosphate + Quinolinate | cytosol or cell or cytosol | 2.5.1.72 | - | -
NNDPR: Nicotinate-nucleotide diphosphorylase (carboxylating) | 2 H+ + 5-Phospho-alpha-D-ribose 1-diphosphate + Quinolinate -> CO2 + Nicotinate D-ribonucleotide + Diphosphate | cytosol or cell or cytosol | 2.4.2.19 | XOO3212 | -

Genes: XOO0527, XOO3629, XOO3630, XOO3633, XOO3948, XOO1595, XOO3947, XOO2944, XOO3212